EC 2.1.1.244: protein N-terminal methyltransferase (BRENDA) (part 2 of 2)
Reaction: 2 S-adenosyl-L-methionine + N-terminal-PPK-[protein] = 2 S-adenosyl-L-homocysteine + N-terminal-N,N-dimethyl-N-PPK-[protein]

Huang, R. Chemical biology of protein N-terminal methyltransferases (2019), ChemBioChem, 20, 976-984 .
Organisms: Drosophila melanogaster, Escherichia coli, Homo sapiens, Saccharomyces cerevisiae, Saccharomyces cerevisiae ATCC 204508, Thermus thermophilus, Thermus thermophilus ATCC 27634, Thermus thermophilus DSM 579
Protein: Ntmt (Q6NN40) [Drosophila melanogaster]; prmA (P0A8T1) [Escherichia coli]; METTL13 (Q8N6R0), NTMT1 (Q9BV86) [Homo sapiens]; TAE1 (P38340), NNT1 (Q05874) [Saccharomyces cerevisiae, Saccharomyces cerevisiae ATCC 204508]; prmA (Q84BQ9) [Thermus thermophilus, Thermus thermophilus ATCC 27634, Thermus thermophilus DSM 579]
Natural substrates and products: 3 S-adenosyl-L-methionine + N-terminal-[eEF1A] -> 3 S-adenosyl-L-homocysteine + ? [Saccharomyces cerevisiae, Homo sapiens, Saccharomyces cerevisiae ATCC 204508]; 3 S-adenosyl-L-methionine + N-terminal-[RCC1] -> 3 S-adenosyl-L-homocysteine + ? [Homo sapiens]; L-lysyl-[protein] + 3 S-adenosyl-L-methionine -> 3 H+ + N6,N6,N6-trimethyl-L-lysyl-[protein] + 3 S-adenosyl-L-homocysteine [Escherichia coli, Thermus thermophilus, Thermus thermophilus DSM 579, Thermus thermophilus ATCC 27634]; alpha-N-terminal methylation of histone H2B protein in Drosophila melanogaster [Drosophila melanogaster]; human MTase-like protein 13 (METTL13) is a dual MTase for both N-terminal Gly1 and Lys55 of human eEF1A. To date, eEF1A is the only validated biological substrate for METTL13 [Homo sapiens]; PrmA preferentially methylates free ribosomal protein L11 over an assembled 50S ribosomal subunit [Escherichia coli]; substrate of NTMT1 are regulator of chromosome condensation 1 (RCC1), tumor suppressor retinoblastoma1 (RB1), oncoprotein SET (also known as I2PP2A, TAF1a), damaged DNA-binding protein2 (DDB2), poly(ADP-ribose) polymerase3 (PARP3), and centromere proteins A and B [Homo sapiens]; the substrate recognition motif is M-L/M/K-G/Q. PrmA preferentially methylates free ribosomal protein L11 over an assembled 50S ribosomal subunit [Thermus thermophilus, Thermus thermophilus DSM 579, Thermus thermophilus ATCC 27634]; YLR285W, also named elongation factor methyltransferase 7 (Efm7), is a dual MTase that installs methyl groups at both N-terminal Gly1 and Lys2 residues of yeast eEF1A protein. Lys2 is methylated only after trimethylation of Gly1. Yeast eEF1A starts with GKEKSHINV and is the only known substrate of Efm7, although there are 35 other yeast proteins with a G-K sequence at their N termini. But Efm7 is not able to methylate the synthetic decamer peptide GKEKSHINVV derived from the N-terminus of eEF1A [Saccharomyces cerevisiae, Saccharomyces cerevisiae ATCC 204508]; N-terminal L-alanyl-L-prolyl-L-lysyl-[protein] + 3 S-adenosyl-L-methionine -> N-terminal N,N,N-trimethyl-L-alanyl-L-prolyl-L-lysyl-[protein] + 3 S-adenosyl-L-homocysteine [Homo sapiens, Drosophila melanogaster, Saccharomyces cerevisiae, Saccharomyces cerevisiae ATCC 204508]
Substrates and products: 3 S-adenosyl-L-methionine + N-terminal-[eEF1A] -> 3 S-adenosyl-L-homocysteine + ? (specifically, the C-terminal domain is able to methylate peptides derived from the first 15 amino acids of eEF1A, whereas the N-terminal domain is sufficient for methylation of Lys55. High specificity of METTL13 for eEF1A) [Homo sapiens]; the S-adenosyl-L-methionine-dependent protein methyltransferase EFM7 trimethylates the N-terminal glycine Gly-2 of elongation factor 1-alpha (TEF1 and TEF2), before also catalyzing the mono- and dimethylation of Lys-3. The substrate recognition sequence is GKEKSH. Efm7 is not able to methylate the synthetic decamer peptide GKEKSHINVV derived from the N-terminus of eEF1A. Efm7 can methylate domain 1 (residues 1-238) of eEF1A, but to a smaller degree of trimethylation. Although yeast Efm7 is not able to methylate the decamer peptide that is derived from yeast N-terminal eEF1A, METTL13 can methylate the 15mer peptide derived from human N-terminal eEF1A [Saccharomyces cerevisiae, Saccharomyces cerevisiae ATCC 204508]; the substrate recognition motif is A-K-A/G/K [Escherichia coli]; the substrate recognition motif is X-P-K [Drosophila melanogaster]; the substrate recognition motif is X-P-K. YBR261C methylates ribosomal substrates Rp112ab and Rps25a/Rps25b. YBR261C is able to methylate nonamer synthetic peptides, including PPKQQLSKY, which is derived from alpha-N-terminal Rps25a/b and A/S-PKQQLSKY, with Ala or Ser replacing Pro. YBR261C is able to methylate nonamer peptides [Saccharomyces cerevisiae, Saccharomyces cerevisiae ATCC 204508]; the substrate recognition motif is X-P-K/R. NTMT1 is able to methylate hexamer peptides. NTMT1 is known to be a trimethylase that catalyzes mono-, di-, and trimethylation. During the process of multiple methylations, the substrate can be released and rebind to NTMT1, which proceeds through a distributive mechanism for multiple methylations [Homo sapiens]; the substrate recognition sequence is GKEKTH [Homo sapiens]
Cofactors: S-adenosyl-L-methionine [Homo sapiens, Saccharomyces cerevisiae, Escherichia coli, Thermus thermophilus, Drosophila melanogaster]
Activators (+): GDP (methylation of eEF1A is increased in the presence of either GDP or GTP, which are known to bind to eEF1A and to induce conformational changes) [Saccharomyces cerevisiae]; GTP (methylation of eEF1A is increased in the presence of either GDP or GTP, which are known to bind to eEF1A and to induce conformational changes) [Saccharomyces cerevisiae]
Inhibitors (-): development of potent and specific inhibitors, bisubstrate analogues that simultaneously target both binding sites are proven to be an effective strategy to obtain potent and selective inhibitors for many enzymes with two binding sites. Because NTMT1 forms a ternary complex during catalysis, a bisubstrate strategy has been applied to design and synthesize bisubstrate inhibitors by covalently linking a SAM analogue with a peptide substrate to mimic the transition state. NTMT1 bisubstrate inhibitors contain three components: an N-adenosyl-L-methionine (NAM) that replaces the sulfonium ion of SAM with a nitrogen atom, a hexapeptide derived from the N-terminal sequence of NTMT1 substrate, and a linker. The potency of such bisubstrate inhibitors corroborate the Bi Bi mechanism of NTMT1 methylation [Homo sapiens]; NAM-C3-GPRRRS (GPKRRS peptide derived from CENP-A is linked through a propylene group) [Homo sapiens]; NAM-TZ-SPKRIA [Homo sapiens]
IC50: 0.00081 mM for NAM-TZ-SPKRIA (pH and temperature not specified in the publication) [Homo sapiens]; 0.00094 mM for NAM-C3-GPRRRS (pH and temperature not specified in the publication) [Homo sapiens]
Function: malfunction (deletion of YBR261C in yeast abolishes N-terminal methylation, which consequently alters the ribosomal profile and leads to defects in both translational efficiency and fidelity. Overexpression of YBR261 validates its involvement in protein synthesis) [Saccharomyces cerevisiae]; malfunction (knockdown of NTMT1 results in mitotic defects and sensitizes etoposide and gamma irradiation in breast cancer cell lines such as MCF-7 and LCC9) [Homo sapiens]; malfunction (mutation and deletion of PrmA causes no growth defects or any distinct phenotype in Escherichia coli) [Escherichia coli]; malfunction (mutation and deletion of PrmA causes no growth defects or any distinct phenotype in Thermus thermophilus) [Thermus thermophilus]; malfunction (the activity of the D577A mutant decreases the enzymatic activity by about half) [Homo sapiens]; metabolism (protein alpha-N-terminal methylation is catalyzed by prokaryotic and eukaryotic protein N-terminal methyltransferases. The prevalent occurrence of this methylation in ribosomes, myosin, and histones implies its function in protein-protein interactions. Functions of methylated glycine, alanine, and serine, overview) [Homo sapiens, Saccharomyces cerevisiae, Drosophila melanogaster]; metabolism (protein alpha-N-terminal methylation is catalyzed by prokaryotic and eukaryotic protein N-terminal methyltransferases. The prevalent occurrence of this methylation in ribosomes, myosin, and histones implies its function in protein-protein interactions. The alpha-N-terminal methylation has been reported on various N-terminal sequences in prokaryotic proteins. Functions of methylated glycine, alanine, and serine, overview) [Escherichia coli, Thermus thermophilus]; substrate recognition and catalytic mechanisms, overview [Thermus thermophilus, Drosophila melanogaster, Saccharomyces cerevisiae]; substrate recognition and catalytic mechanisms, overview. Conformational changes are necessary for the recognition of multiple substrate sites [Escherichia coli]; substrate recognition and catalytic mechanisms, overview. Efm7 substrate recognition may require the three-dimensional structure, which is different from the classic linear X-P-K/R motif recognition by other eukaryotic protein NTMTs [Saccharomyces cerevisiae]; substrate recognition and catalytic mechanisms, overview. Ligand binding structures are analyzed. NTMT1-catalyzed methylation follows a random sequential Bi Bi mechanism, which involves the formation of a ternary complex with either substrate binding to NTMT1 first. Two highly conserved Asp180 and His140 act as general bases to facilitate deprotonation of the alpha-amino group of the N-terminus to attack SAM to transfer the methyl group [Homo sapiens]; substrate recognition and catalytic mechanisms, overview. METTL13 has two distinct MTase domains: N- and C-terminal domains that appear to have different recognition preferences. The C-terminal domain of dual MTase METTL13 is responsible for the a-N-terminal methylation of eEF1A. The unique interaction of Asp577 with the alpha-amino group of Gly1 is required for enzymatic activity [Homo sapiens]; physiological function (biological significances of NTMT1 in cell mitosis, chromatin segregation, and damaged DNA repair, along with its implications in cancer and aging) [Homo sapiens]; physiological function (dNTMT is mainly located in the nucleus, where the majority of chromatin-bound H2B is methylated. dNTMT recognizes the N-terminal sequence of Drosophila melanogaster H2B (PPKTSG), which conforms to the canonical X-P-K recognition motif for its mammalian orthologues (X=A, P, or S). dNTMT methylation is not processive since monomethylated Pro is accumulated during the methylation reaction. In addition, dART8, a PRMT for H3R2 methylation, negatively regulated H2B N-terminal methylation, thus suggesting crosstalk between methylation on two histone tails) [Drosophila melanogaster]; physiological function (METTL13/FEAT is implicated in tumorigenesis in vivo by suppressing apoptosis. METTL13/FEAT protein is also implied as a tumor suppressor in bladder carcinoma by negatively regulating cell proliferation, migration, and invasion in bladder cancer cells) [Homo sapiens]
Function: physiological function (PrmA preferentially methylates free ribosomal protein L11 over an assembled 50S ribosomal subunit) [Escherichia coli, Thermus thermophilus]
Localisation: cytoplasm [Homo sapiens]; mitochondrion [Homo sapiens]; nucleus [Homo sapiens]; nucleus (dNTMT is mainly located in histones in the nucleus, where the majority of chromatin-bound H2B is methylated) [Drosophila melanogaster]; ribosome [Homo sapiens, Saccharomyces cerevisiae, Escherichia coli, Thermus thermophilus, Drosophila melanogaster]
Source tissue: HeLa cell [Homo sapiens]; HeLa cell (FEAT is observed in the cytoplasm, mitochondria, and nucleus of HeLa cells, as well as in the blood of cancer patients) [Homo sapiens]; MCF-7 cell [Homo sapiens]; MCF-7/LCC9 cell [Homo sapiens]; the NTMT1 gene is expressed in all tissues, and the protein is expressed in most tissues, except spleen, liver, and fallopian tube tissue. NTMT1 is overexpressed in tumor tissues of patients, including colorectal, melanoma, carcinoid, lung, and liver [Homo sapiens]
Variants: H140A (the mutant loses the catalytic activity, but retains binding affinity to the peptide substrate) [Homo sapiens]
Crystal structure: crystal structure with PDB IDs 5WCJ [Homo sapiens]; crystal structures with PDB IDs 2EX4, 5E1B, 5E1M, 5E1O, 5E1D, 5E2B, 5E2A, 5CVD, and 5CVE [Homo sapiens]; crystal structures with PDB IDs 3CJT, 3CJS, and 3CJR [Escherichia coli]; crystal structures with PDB IDs 3EGV, 2NXC, and 2NXN [Thermus thermophilus]
Names used: CG1675 [Drosophila melanogaster]; dNTMT [Drosophila melanogaster]; Efm7 [Saccharomyces cerevisiae]; elongation factor methyltransferase 7 [Saccharomyces cerevisiae]; FEAT (i.e. faint expression in normal tissues, aberrant overexpression in tumors) [Homo sapiens]; METTL11A [Homo sapiens]; METTL13 [Homo sapiens]; METTL13/FEAT [Homo sapiens]; N-terminal RCC1 methyltransferase [Homo sapiens]; NNT1 [Saccharomyces cerevisiae]; NRMT1 [Homo sapiens]; Ntm1 [Saccharomyces cerevisiae]; NTMT1 [Homo sapiens]; PrmA [Escherichia coli, Thermus thermophilus]; TAE1 [Saccharomyces cerevisiae]; YBR261C [Saccharomyces cerevisiae]; YLR285W [Saccharomyces cerevisiae]

Dong, C.; Dong, G.; Li, L.; Zhu, L.; Tempel, W.; Liu, Y.; Huang, R.; Min, J. An asparagine/glycine switch governs product specificity of human N-terminal methyltransferase NTMT2 (2018), Commun. Biol., 1, 183 .
Organisms: Homo sapiens
Protein: NTMT1 (Q9BV86)
Natural substrates and products: 3 S-adenosyl-L-methionine + N-terminal-PPKRIA-[RCC1] -> 3 S-adenosyl-L-homocysteine + N-terminal-trimethyl-PPKRIA-[RCC1]
Substrates and products: 2 S-adenosyl-L-methionine + CPKRIA -> 2 S-adenosyl-L-homocysteine + ? (mono- and dimethylation by NTMT1); 2 S-adenosyl-L-methionine + FPKRIA -> 2 S-adenosyl-L-homocysteine + ? (dimethylation and low level trimethylation by NTMT1); 2 S-adenosyl-L-methionine + HPKRIA -> 2 S-adenosyl-L-homocysteine + ? (dimethylation by NTMT1); 2 S-adenosyl-L-methionine + IPKRIA -> 2 S-adenosyl-L-homocysteine + ? (mono- and dimethylation by NTMT1); 2 S-adenosyl-L-methionine + KPKRIA -> 2 S-adenosyl-L-homocysteine + ? (dimethylation and low level trimethylation by NTMT1); 2 S-adenosyl-L-methionine + LPKRIA -> 2 S-adenosyl-L-homocysteine + ? (dimethylation and low level trimethylation by NTMT1); 2 S-adenosyl-L-methionine + MPKRIA -> 2 S-adenosyl-L-homocysteine + ? (dimethylation and low level trimethylation by NTMT1); 2 S-adenosyl-L-methionine + NPKRIA -> 2 S-adenosyl-L-homocysteine + ? (dimethylation by NTMT1); 2 S-adenosyl-L-methionine + PPKRIA -> 2 S-adenosyl-L-homocysteine + ? (dimethylation by NTMT1); 2 S-adenosyl-L-methionine + QPKRIA -> 2 S-adenosyl-L-homocysteine + ? (dimethylation by NTMT1); 2 S-adenosyl-L-methionine + RPKRIA -> 2 S-adenosyl-L-homocysteine + ? (dimethylation and low level trimethylation by NTMT1); 2 S-adenosyl-L-methionine + TPKRIA -> 2 S-adenosyl-L-homocysteine + ? (mono- and dimethylation by NTMT1); 2 S-adenosyl-L-methionine + VPKRIA -> 2 S-adenosyl-L-homocysteine + ? (mono- and dimethylation by NTMT1); 2 S-adenosyl-L-methionine + WPKRIA -> 2 S-adenosyl-L-homocysteine + ? (mono- and dimethylation by NTMT1); 2 S-adenosyl-L-methionine + YPKRIA -> 2 S-adenosyl-L-homocysteine + ? (dimethylation by NTMT1); 3 S-adenosyl-L-methionine + APKRIA -> 3 S-adenosyl-L-homocysteine + ? (trimethylation by NTMT1); 3 S-adenosyl-L-methionine + GPKRIA -> 3 S-adenosyl-L-homocysteine + ? (trimethylation by NTMT1); 3 S-adenosyl-L-methionine + N-terminal-[RCC1] -> 3 S-adenosyl-L-homocysteine + ?; 3 S-adenosyl-L-methionine + SPKRIA -> 3 S-adenosyl-L-homocysteine + ? (trimethylation by NTMT1); NTMT1 is a tri-methyltransferase; S-adenosyl-L-methionine + DPKRIA -> S-adenosyl-L-homocysteine + ? (monomethylation by NTMT1); S-adenosyl-L-methionine + EPKRIA -> S-adenosyl-L-homocysteine + ? (monomethylation by NTMT1)
Cofactors: S-adenosyl-L-methionine (dependent on)
Function: evolution (structural comparison of isozymes NTMT1 and NTMT2 (EC 2.1.1.299), overview. NTMT1 and NTMT2 employ a similar substrate recognition mode); malfunction (knockdown of NTMT1 results in hypersensitivity of breast cancer cell lines to doublestranded DNA breaks (DSBs) and increased proliferation of estrogen receptor positive breast cancer cells MCF-7 and LCC9); substrate and ligand binding structures of NTMT1 and NTMT2 (EC 2.1.1.299), overview; physiological function (protein lysine/arginine methylation, the addition of a methyl group at the free alpha-N-termini of proteins represents a unique mode of post-translational modification. NTMT1 is an S-adenosyl-L-methionine (SAM)-dependent methyltransferase. During the enzymatic reaction, NTMT1 transfers a methyl group from SAM to the alpha-amino group of the protein substrates, resulting in the production of S-adenosyl-L-homocysteine (SAH) and alpha-N-methylated proteins. NTMT1 recognizes proteins bearing an N-terminal X-P-K/R consensus sequence, including RCC1, RB1, DDB2, CENP-A/B, PARP3, etc.)
Names used: alpha-N-terminal methyltransferase 1; N-terminal methyltransferase; NTMT1

Wu, R.; Yue, Y.; Zheng, X.; Li, H. Molecular basis for histone N-terminal methylation by NRMT1 (2015), Genes Dev., 29, 2337-2342 .
Organisms: Homo sapiens
Protein: NTMT1 (Q9BV86)
Natural substrates and products: S-adenosyl-L-methionine + N-terminal-CENP-A -> S-adenosyl-L-homocysteine + ? (human CENP-A histone); S-adenosyl-L-methionine + N-terminal-histone 2B -> S-adenosyl-L-homocysteine + ? (fruit fly histone 2B)
Substrates and products: 2 S-adenosyl-L-methionine + N-terminal-histone 2B -> 2 S-adenosyl-L-homocysteine + ? (dimethylation of fruit fly histone 2B by NTMT1 over an N-terminal sequence of 1PPKTSGKAA9); 3 S-adenosyl-L-methionine + N-terminal-CENP-A -> 3 S-adenosyl-L-homocysteine + ? (human CENP-A histone, molecular details for CENP-A recognition by NRMT1. State-specific trimethylation of CENP-A by NRMT1); histone peptide profiling reveals that human NRMT1is highly selective to human CENP-A and fruit fly H2B, which share a common Xaa-Pro-Lys/Arg motif
Cofactors: S-adenosyl-L-methionine
Function: evolution (enzymatic functional conservation of NRMT1 across species, evolutionary conservation of histone alpha-N-modification. Coevolution of NRMT1 recognition motifs in RCC1, CENP-A, and CENP-B, in which sequences 1SPKRIA6 of RCC1, 1GPRRRS6 of CENP-A, and 1GPKRRQ6 of CENP-B co-occur in mammals but are all missing in lower organisms. In contrast, the NRMT1 recognition motif of histone H2B is conserved from ciliates to insects but is lost in mammals. Remarkably, yeast and chicken orthologues of the above proteins do not harbor an NRMT1 recognition motif, suggesting that NRMT1 may exert its cellular function in these organisms through other protein substrates); ternary structures of human NRMT1 bound to alpha-N-methylated peptides of human histone CENP-A or fruit fly histone H2B in the presence of SAH, NRMT1 adopts a core methyltransferase fold that resembles DOT1L and PRMT but not SET domain family histone methyltransferases, key substrate recognition and catalytic residues, NTMT1 structure-function analysis, overview. NRMT1 harbors a canonical SAM-dependent methyltransferase (SAM-MTase) core fold consisting of a seven-stranded beta-sheet (beta1-beta7) sandwiched by five flanking alpha-helices. Active site structure and catalytic mechanism analysis; physiological function (NRMT1 is an N-terminal methyltransferase that methylates histone CENP-A as well as nonhistone substrates)
Variants: D180N (site-directed mutagenesis, the mutant shows highly reduced activity compared to wild-type); D212N (site-directed mutagenesis, the mutant shows reduced activity compared to wild-type); E213A (site-directed mutagenesis, the mutant shows 15% reduced activity compared to wild-type); N168A (site-directed mutagenesis, the mutant shows highly reduced activity compared to wild-type); W136L (site-directed mutagenesis, the mutant shows 92% reduced activity compared to wild-type); Y19A (site-directed mutagenesis, the mutant shows highly reduced activity compared to wild-type); Y19F (site-directed mutagenesis, the mutant shows highly reduced activity compared to wild-type); Y215A (site-directed mutagenesis, the mutant shows reduced activity compared to wild-type); Y215I (site-directed mutagenesis, the mutant shows reduced activity compared to wild-type)
Thermal stability: all of the mutant peptides that lost methylation capacity display no or negligible stabilization effect of NRMT1, suggesting loss of peptide binding due to residue substitution. In contrast, G1A and G1P CENP-A mutants stabilize NRMT1 by 1.5°C and 5.5°C compared with that of the NRMT1-SAH binary complex, consistent with their retained methylation capacity; 45 °C (SAH-saturated NRMT1 displays a melting temperature (Tm) of 45°C, and the incubation with CENP-A (1-9) peptide further elevates the Tm by 3°C)
Crystal structure: purified recombinant NRMT1 bound to CENP-A peptide and to the fruit fly H2B peptide in presence of S-adenosyl-L-homocysteine, vapor diffusion method, X-ray diffraction structure determination and analysis at 1.3 A and 1.5 A resolution, respectively
Cloning: recombinant expression of His-tagged wild-type and mutant enzymes in Escherichia coli
Names used: N-terminal methyltransferase; NRMT1

Chen, D.; Dong, G.; Noinaj, N.; Huang, R. Discovery of bisubstrate inhibitors for protein N-terminal methyltransferase 1 (2019), J. Med. Chem., 62, 3773-3779 .
Organisms: Homo sapiens
Protein: NTMT1 (Q9BV86)
Natural substrates and products: 3 S-adenosyl-L-methionine + GPKRIA -> 3 S-adenosyl-L-homocysteine + ? (trimethylation by NTMT1); protein N-terminal methyltransferase 1 (NTMT1/NRMT1) catalyzes the transfer of a methyl group from S-adenosyl-L-methionine (SAM) to protein alpha-N-terminal amines. It recognizes a specific motif X-P-K/R (X represents any amino acid other than D/E)
Inhibitors (-): 5'-([3-[(2S)-2-acetylpyrrolidin-1-yl]propyl][(3S)-3-amino-3-carboxypropyl]amino)-5'-deoxyadenosine; NAM-C3-GPRRRS; NAM-C3-PKRIA-NH2 (discovery of the potent NTMT1 bisubstrate inhibitor NAM-C3-PKRIA-NH2 that exhibits greater than 100fold selectivity against a panel of methyltransferases. Crystal structure analysis of NTMT1 in complex with the inhibitor reveals that NAM-C3-PKRIA-NH2 occupies substrate and cofactor binding sites of NTMT1); NAM-C3-PPKR-NH2; NAM-C3-PRRRS-NH2; NAM-TZ-SPKRIA
IC50: 0.000035 mM for NAM-C3-PKRIA-NH2 (recombinant His-tagged enzyme, pH 7.5, 37°C)
Function: physiological function (protein N-terminal methyltransferase 1 (NTMT1) plays an important role in regulating mitosis and DNA repair)
pH optimum: 7.5 (assay at)
Temperature optimum: 37 °C (assay at)
Crystal structure: purified recombinant His-tagged enzyme in complex with inhibitor NAM-C3-PKRIA-NH2 , hanging drop vapor diffusion method, mixing of 30 mg/ml protein and 2 mM ligand, with 1.5 M lithium sulfate and 0.1 M Na-HEPES, pH 7.5, 20°C, X-ray diffraction structure determination and analysis at 1.47 A resolution, molecular replacement using the structure PDB ID 6DTN as template, and modelling
Cloning: recombinant expression of His-tagged enzyme in Escherichia coli strain BL21-CodonPlus(DE3)-RIL
Purification: recombinant His-tagged enzyme from Escherichia coli strain BL21-CodonPlus(DE3)-RIL by nickel affinity chromatography
Names used: NTMT1; protein N-terminal methyltransferase 1

Hamey, J.J.; Winter, D.L.; Yagoub, D.; Overall, C.M.; Hart-Smith, G.; Wilkins, M.R. Novel N-terminal and lysine methyltransferases that target translation elongation factor 1A in yeast and human (2016), Mol. Cell. Proteomics, 15, 164-176 .
Organisms: Homo sapiens, Saccharomyces cerevisiae, Saccharomyces cerevisiae ATCC 204508
Protein: EEF1AKMT1 (Q8WVE0) [Homo sapiens]; EFM5 (P53200), NNT1 (Q05874) [Saccharomyces cerevisiae, Saccharomyces cerevisiae ATCC 204508]
Natural substrates and products: 3 S-adenosyl-L-methionine + eukaryotic elongation factor 1A -> 3 S-adenosyl-L-homocysteine + ? (enzyme N6AMT2 trimethylates eEF1A at the N-terminal site and at the adjacent lysine 79, protein substrate from Homo sapiens or Saccharomyces cerevisiae) [Saccharomyces cerevisiae, Homo sapiens, Saccharomyces cerevisiae ATCC 204508]; the methyltransferase N6AMT2 is responsible for Lys79 methylation of human eEF1A, but has been previously documented as a putative N(6)-adenine-specific DNA methyltransferase. It is renamed eEF1A-KMT1 [Saccharomyces cerevisiae, Homo sapiens, Saccharomyces cerevisiae ATCC 204508]
Substrates and products: 3 S-adenosyl-L-methionine + eukaryotic elongation factor 1A -> 3 S-adenosyl-L-homocysteine + ? (enzyme N6AMT2 trimethylates eEF1A at the N-terminal site and at the adjacent lysine 79, protein substrate from Homo sapiens or Saccharomyces cerevisiae. Yeast eEF1A is trimethylated at its N-terminus and dimethylated at lysine 3. Human eEF1A is trimethylated at its N-terminus) [Saccharomyces cerevisiae, Homo sapiens, Saccharomyces cerevisiae ATCC 204508]; 3 S-adenosyl-L-methionine + eukaryotic elongation factor 1A -> 3 S-adenosyl-L-homocysteine + ? (enzyme YLR285W trimethylates eEF1A at the N-terminal site and at the adjacent lysine 79, protein substrate from Homo sapiens or Saccharomyces cerevisiae. Yeast eEF1A is trimethylated at its N-terminus and dimethylated at lysine 3. Methylation by Efm7 is affected by the conformation of eEF1A. Efm7 is unable to methylate a synthetic peptide corresponding to the N-terminal 10 amino acids of eEF1A (GKEKSHINVV), but methylates full-length eEF1A in vitro. Human eEF1A is trimethylated at its N-terminus) [Saccharomyces cerevisiae, Saccharomyces cerevisiae ATCC 204508]; analysis of methylation sites, method, detailed overview [Saccharomyces cerevisiae, Homo sapiens, Saccharomyces cerevisiae ATCC 204508]
Cofactors: S-adenosyl-L-methionine [Saccharomyces cerevisiae, Homo sapiens]
Function: evolution (enzyme Efm5 is a distinct type of eukaryotic N-terminal methyltransferase as, unlike the three other known eukaryotic N-terminal methyltransferases, its substrate does not have an N-terminal [A/P/S]-P-K motif. The N-terminal methylation of eEF1A is also present in human catalyzed by enzyme N6AMT2, this conservation over a large evolutionary distance suggests it to be of functional importance. The trimethylation of Lys79 in eEF1A is conserved from yeast to human. Human enzyme N6AMT2 is the direct orthologue of the yeast Efm5, and Efm5 and N6AMT2 can methylate eEF1A from either species in vitro) [Saccharomyces cerevisiae]; evolution (the enzyme is a distinct type of eukaryotic N-terminal methyltransferase as, unlike the three other known eukaryotic N-terminal methyltransferases, its substrate does not have an N-terminal [A/P/S]-P-K motif. The N-terminal methylation of eEF1A is also present in yeast catalyzed by enzymes Efm5 and Efm7, this conservation over a large evolutionary distance suggests it to be of functional importance. The trimethylation of Lys79 in eEF1A is conserved from yeast to human. Human enzyme N6AMT2 is the direct orthologue of the yeast Efm5, and Efm5 and N6AMT2 can methylate eEF1A from either species in vitro. Methyltransferases that act on lysine 79 in eEF1A are conserved from yeast to human) [Homo sapiens]; evolution (YLR285W is termed elongation factor methyltransferase 7 (Efm7). This enzyme is a distinct type of eukaryotic N-terminal methyltransferase as, unlike the three other known eukaryotic N-terminal methyltransferases, its substrate does not have an N-terminal [A/P/S]-P-K motif. The N-terminal methylation of eEF1A is also present in human catalyzed by enzyme N6AMT2, this conservation over a large evolutionary distance suggests it to be of functional importance. The trimethylation of Lys79 in eEF1A is conserved from yeast to human) [Saccharomyces cerevisiae]; malfunction (deletion of YLR285W results in the loss of N-terminal and lysine methylation in vivo, whereas overexpression of YLR285W results in an increase of methylation at these sites) [Saccharomyces cerevisiae]; malfunction (loss of eEF1A trimethylation at Lys79 upon knockout of YGR001C) [Saccharomyces cerevisiae]; physiological function (eukaryotic elongation factor 1A (eEF1A) is an essential, highly methylated protein that facilitates translational elongation by delivering aminoacyl-tRNAs to ribosomes. Eukaryotic protein N-terminal methyltransferase from Saccharomyces cerevisiae, YLR285W, methylates eEF1A at a previously undescribed high-stoichiometry N-terminal site and at the adjacent lysine) [Saccharomyces cerevisiae]
pH optimum: 7.4 (assay at) [Saccharomyces cerevisiae, Homo sapiens]
Temperature optimum: 30 °C (assay at) [Saccharomyces cerevisiae, Homo sapiens]
Cloning: gene EEF1AKMT1, sequence comparisons, recombinant expression of N-terminally His6-tagged enzyme in Escherichia coli strain Rosetta DE3 [Homo sapiens]; gene EFM5, sequence comparisons, recombinant expression of N-terminally His6-tagged enzyme in Escherichia coli strain Rosetta DE3 [Saccharomyces cerevisiae]; gene EFM7, sequence comparisons, recombinant expression of N-terminally His6-tagged enzyme in Escherichia coli strain Rosetta DE3 [Saccharomyces cerevisiae]
Names used: EEF1A lysine methyltransferase 1 (UniProt) [Homo sapiens]; eEF1A-KMT1 [Homo sapiens]; EEF1AKMT1 [Homo sapiens]; Efm5 [Saccharomyces cerevisiae]; Efm7 [Saccharomyces cerevisiae]; elongation factor methyltransferase 7 [Saccharomyces cerevisiae]; N-terminal and lysine methyltransferase [Saccharomyces cerevisiae, Homo sapiens]; N6AMT2 [Homo sapiens]; YGR001C [Saccharomyces cerevisiae]

Faughn, J.D.; Dean, W.L.; Schaner Tooley, C.E. The N-terminal methyltransferase homologs NRMT1 and NRMT2 exhibit novel regulation of activity through heterotrimer formation (2018), Protein Sci., 27, 1585-1599 .
Organisms: Homo sapiens
Protein: NTMT1 (Q9BV86)
Natural substrates and products: S-adenosyl-L-methionine + N-terminal-(A,P,S)PK-[protein] -> S-adenosyl-L-homocysteine + N-terminal-N-methyl-N-(A,P,S)PK-[protein]
Substrates and products: NRMT1 exhibits distributive trimethylase activity in vitro. Isozymes NRMT1 and NRMT2 can interact both in vitro and in vivo, modeling of NRMT1 and NRMT2 interactions. The Ser-Pro-Lys consensus sequence of the RCC1 peptide is a preferred substrate for NRMT1; S-adenosyl-L-methionine + SPKRIAKRRSPPADA -> ? (substrate peptide consisting of the first 15 amino acids of RCC1. NRMT2 V224L is able to significantly decrease the NRMT1 Km with the RCC1 peptide); S-adenosyl-L-methionine + SSKRAKAKTTKKRP -> ? (substrate peptide consisting of the first 14 amino acids of MYL9)
Cofactors: S-adenosyl-L-methionine
Activators (+): isozyme NRMT2 expression activates isozyme NRMT1 activity, not through priming, but by increasing its stability and substrate affinity. NRMT1 has increased N-terminal trimethylation activity when co-expressed with NRMT2. Catalytic activity of NRMT2 is not necessary for increased trimethylation by NRMT1
KM: 0.0009 mM for SPKRIAKRRSPPADA (recombinant NRMT1, in presence of NRMT2, pH and temperature not specified in the publication); 0.0011 mM for SPKRIAKRRSPPADA (recombinant NRMT1, pH and temperature not specified in the publication); 0.0044 mM for SSKRAKAKTTKKRP (recombinant NRMT1, in presence of NRMT2 catalytically inactive V224L mutant, pH and temperature not specified in the publication); 0.0066 mM for SSKRAKAKTTKKRP (recombinant NRMT1, in presence of NRMT2, pH and temperature not specified in the publication); 0.0156 mM for SSKRAKAKTTKKRP (recombinant NRMT1, pH and temperature not specified in the publication)
Function: evolution (the enzyme belongs to the methyltransferase like (METTL) family of class I methyltransferases containing seven-beta-strand methyltransferase motifs and Rossman folds for binding SAM. The N-terminal methyltransferase homologs NRMT1 (N-terminal RCC1 methyltransferase 1) and NRMT2 (N-terminal RCC1 methyltransferase 2), which following cleavage of the initiating methionine, methylate the alpha-amine of the first N-terminal residue of their substrates. NRMT1 and NRMT2 are 50% identical and 75% similar and share an N-terminal X-P-K consensus sequence. Although structurally similar, they differ in their catalytic activities); malfunction (in vivo, complete knockout of NRMT1 via homologous recombination or CRISPR/Cas9 abolishes N-terminal trimethylation); analysis of crystal structures of NRMT1 and NRMT2 (PDB IDs 2EX4 and 5UBB, determined to 1.75 and 2.0 A, respectively), homology modeling. Modeling of NRMT1 and NRMT2 heterotrimer, interaction analysis, overview; physiological function (NRMT1 is a ubiquitously expressed distributive trimethylase)
Localisation: nucleus
Source tissue: colorectal cancer cell; HCT-116 cell; NRMT1 is a ubiquitously expressed distributive trimethylase
Variants: NRMT1 co-expression with NRMT2 increases the trimethylation rate of NRMT1. Generation of truncation constructs of NRMT1. Full-length FLAG-tagged NRMT1 only weakly interacts with the first 112 aa of NRMT2, though strongly interacts with a GFP-tagged NRMT2 fragment (amino acids 77-223) that is missing the 59 aa tail that is also lacking from the crystal structure and subsequent model. Full-length FLAG-tagged NRMT2 strongly interacts with the first 59 aa of NRMT1, as well as, amino acids 52-172. There is a decreased interaction of FLAG-tagged NRMT2-FLAG with the C-terminal fragment of NRMT1 (amino acids 178-223). Generation of NRMT1 knockout mutant, NRMT2 overexpression cannot rescue NRMT1 knockout phenotypes
Subunits: dimer (2 * 33000, recombinant isozyme NRMT1, SDS-PAGE and analytical ultracentrifugation); isozyme NRMT1 primarily exists as a dimer. Isozymes NRMT1 and NRMT2, when co-expressed, form a heterotrimer, interaction analysis, overview. When NRMT2 monomer is present the NRMT1 dimer will bind it and the pool of NRMT1 dimer is completely depleted
Molecular weight: 33000 Da (monomeric recombinant enzyme, analytical ultracentrifugation); 52000 Da (dimeric recombinant enzyme, analytical ultracentrifugation)
Stability: the experimentally calculated half-life for endogenous NRMT1 is approximately 8.8 h. NRMT2 expression stabilizes NRMT1 in HCT-116 cells
Crystal structure: analysis of crystal structures of NRMT1 and NRMT2 (PDB IDs 2EX4 and 5UBB, determined to 1.75 and 2.0 A, respectively), homology modeling
Cloning: gene NTMT1, recombinant expression of His-tagged NRMT1 in Escherichia coli and of FLAG-tagged wild-type and mutant NRMT1s in HEK-293 cells, recombinant expression of GFP-tagged enzyme in HCT-116 cells
Purification: recombinant His-tagged NRMT1 from Escherichia coli
Names used: METTL11A; N-terminal RCC1 methyltransferase 1; N-terminal Xaa-Pro-Lys N-methyltransferase 1 (UniProt); NRMT1; NTMT1 (gene name, UniProt)